Candidate Homo sapiens genes, from OCR of the figure and alias matching: MT-CO1, PGF, PGD

Caption: The initial step of PGE2synthesis is the stimulus-induced liberation of AA from the membrane phospholipids by PLA2 enzymes. AA is then sequentially metabolized into PGG2 and then to PGH2 by either COX-1 or COX-2. PGH2 is an unstable intermediate prostanoid, which is rapidly converted into various prostanoids by specific terminal prostaglandin synthases, of which prostaglandin E synthases (mPGES-1, mPGES-2 and cPGES) generate PGE2 from PGH2. The other synthases include PGIS that forms PGI2, PGDS for PGD2, PGFS for PGF2α and TXS for TXA2. PGI2 is non-enzymatically metabolized to the more stable 6-keto PGF1α. PGE2 mediates inflammation, stimulates cell growth and angiogenesis, and also inhibits apoptosis.†Upregulated in cancers.AA: Arachidonic acid; PGDS: Prostaglandin D synthase; PGE2: Prostaglandin E2; PGFS: Prostaglandin F synthase; PGIS: Prostaglandin I synthase; PLA2: Phospholipase A2; TXA2: Thromboxane A2; TXS: Thromboxane synthase.
Paper: Identification and development of mPGES-1 inhibitors: where we are at?. Hui-Hua Chang, et al. Future Med Chem. ;3(15):1909-1934. PMC3232027, F2
Pathway figure: Identification and development of mPGES-1 inhibitors: where we are at?
